Reaction: H2O + 2-Aminobenzoyl-GLRSSKQ-N-(2,4-dinitrophenyl)ethylenediamine <-> SSKQ-N-(2,4-dinitrophenyl)ethylenediamine + 2-Aminobenzoyl-GLR (SABIO-RK)

Homo sapiens: Serine endopeptidases (EC 3.4.21), KLK6 (Q92876). Source: Substrate specificity of human kallikrein 6: salt and glycosaminoglycan activation effects (PMID 16321973).
  - 2-Aminobenzoyl-GLRSSKQ-N-(2,4-dinitrophenyl)ethylenediamine + H2O => 2-Aminobenzoyl-GLR + SSKQ-N-(2,4-dinitrophenyl)ethylenediamine; recombinant; pH 7.5, 37 °C; kcat 15.3 s^-1, kcat/Km(2-Aminobenzoyl-GLRSSKQ-N-(2,4-dinitrophenyl)ethylenediamine) 3.122e+06 M^-1 s^-1, Km(2-Aminobenzoyl-GLRSSKQ-N-(2,4-dinitrophenyl)ethylenediamine) 4.9e-06 M, concentration(unknown compound) 7.5e-09 to 1.5e-08 M, concentration(2-Aminobenzoyl-GLRSSKQ-N-(2,4-dinitrophenyl)ethylenediamine) 1e-07 to 1e-05 M